Reactions recorded in ECMDB (Escherichia coli K-12 MG1655)

3-carboxy-1-hydroxypropylthiamine diphosphate + Enzyme N6-(lipoyl)lysine <=> [Dihydrolipoyllysine-residue succinyltransferase] S-succinyldihydrolipoyllysine + Thiamine pyrophosphate (R03316)
UDP-N-Acetyl-D-mannosamine + 2 NAD + Water <=> UDP-N-Acetyl-D-mannosaminouronate + 2 NADH + 2 Hydrogen ion (R03317)
beta-D-Glucose 6-phosphate <=> beta-D-Fructose 6-phosphate (R03321)
Nicotinamide ribotide + Water <=> Nicotinate D-ribonucleoside + Phosphate (R03346)
Nicotinamide ribotide + Pyrophosphate + Carbon dioxide <=> Quinolinic acid + Phosphoribosyl pyrophosphate (R03348)
beta-D-Galactosyl-1,4-beta-D-glucosylceramide + Water <=> Glucosylceramide + D-Galactose (R03355)
Water + Undecaprenyl diphosphate => Hydrogen ion + Phosphate + Undecaprenyl phosphate (PMID 21988831)
Myo-inositol hexakisphosphate + Water <=> 1-Myo-inositol 1,2,3,4,5-pentakisphosphate + Phosphate (R03372)
Adenosine triphosphate + 2-Dehydro-3-deoxy-D-galactonate <=> ADP + 2-Dehydro-3-deoxy-D-galactonate-6-phosphate (R03387)
Guanosine 3'-diphosphate 5'-triphosphate + Water <=> Guanosine 3',5'-bis(diphosphate) + Phosphate (R03409)
Glycine + Lipoylprotein <=> S-Aminomethyldihydrolipoylprotein + Carbon dioxide (R03425)
5-Amino-6-(5'-phosphoribitylamino)uracil + NADP <=> 5-Amino-6-(5'-phosphoribosylamino)uracil + NADPH + Hydrogen ion (R03458)
2,5-Diamino-6-hydroxy-4-(5-phosphoribosylamino)pyrimidine + Water + 2,5-diamino-6-hydroxy-4-(5-phospho-D-ribosylamino)pyrimidine <=> 5-Amino-6-(5'-phosphoribosylamino)uracil + Ammonia (R03459; PMID 22102590)
Adenosine triphosphate + 4-Amino-5-hydroxymethyl-2-methylpyrimidine <=> ADP + 4-Amino-2-methyl-5-phosphomethylpyrimidine (R03471)
4-Amino-5-hydroxymethyl-2-methylpyrimidine + S-Adenosylmethionine <=> 5-Aminoimidazole ribonucleotide + 4-Amino-2-methyl-5-phosphomethylpyrimidine + 5'-Deoxyadenosine + L-Methionine + Formic acid + CO (R03472)
Adenosine triphosphate + 6-Hydroxymethyl dihydropterin <=> Adenosine monophosphate + 2-amino-4-hydroxy-6-hydroxymethyl-7,8-dihydropteridine diphosphate + (2-amino-4-hydroxy-7,8-dihydropteridin-6-yl)methyl diphosphate (R03503)
1-(2-Carboxyphenylamino)-1'-deoxy-D-ribulose 5'-phosphate <=> Indoleglycerol phosphate + Carbon dioxide + Water (R03508)
N-(5-Phospho-D-ribosyl)anthranilate <=> 1-(2-Carboxyphenylamino)-1'-deoxy-D-ribulose 5'-phosphate (R03509)
RX + Glutathione <=> Halide + R-S-Glutathione (R03522)
D-Glucoside + Water <=> ROH + alpha-D-Glucose (R03527)
Adenosine triphosphate + DIDP <=> ADP + 2'-Deoxyinosine triphosphate (R03530)
2'-Deoxyinosine triphosphate + Water <=> DIMP + Pyrophosphate (R03531)
Adenosine 2',3'-cyclic phosphate + Water <=> 3'-AMP (R03537)
L-Alanine + Pyridoxal 5'-phosphate => Pyridoxamine 5'-phosphate + Pyruvic acid (PMID 21988831)
2',3'-Cyclic UMP + Water <=> 3'-UMP (R03538)
Cyanate + Hydrogen ion + Hydrogen carbonate <=> Carbon dioxide + Carbamic acid (R03546)
Adenosine triphosphate + Hydrogen selenide + Water <=> Adenosine monophosphate + Phosphoroselenoic acid + Phosphate (R03595)
Hydrogen selenide + 3 NADP + 3 Water <=> Selenite + 3 NADPH + 5 Hydrogen ion (R03596)
Selenocysteine + Reduced acceptor <=> Hydrogen selenide + L-Alanine + Acceptor (R03599)
O-Acetylserine + Hydrogen selenide <=> Selenocysteine + Acetic acid (R03601)
Stachyose + Water <=> Raffinose + D-Galactose (R03634)
Adenosine triphosphate + L-Arginine + tRNA(Arg) <=> Adenosine monophosphate + Pyrophosphate + L-Arginyl-tRNA(Arg) (R03646)
Adenosine triphosphate + L-Asparagine + tRNA(Asn) <=> Adenosine monophosphate + Pyrophosphate + L-Asparaginyl-tRNA(Asn) (R03648)
Adenosine triphosphate + L-Cysteine + tRNA(Cys) <=> Adenosine monophosphate + Pyrophosphate + L-Cysteinyl-tRNA(Cys) (R03650)
Adenosine triphosphate + L-Glutamine + tRNA(Gln) <=> Adenosine monophosphate + Pyrophosphate + Glutaminyl-tRNA (R03652)
Adenosine triphosphate + Glycine + tRNA(Gly) <=> Adenosine monophosphate + Pyrophosphate + Glycyl-tRNA(Gly) (R03654)
Adenosine triphosphate + L-Histidine + tRNA(His) <=> Adenosine monophosphate + Pyrophosphate + L-Histidyl-tRNA(His) (R03655)
Adenosine triphosphate + L-Isoleucine + tRNA(Ile) <=> Adenosine monophosphate + Pyrophosphate + L-Isoleucyl-tRNA(Ile) (R03656)
Adenosine triphosphate + L-Leucine + tRNA(Leu) <=> Adenosine monophosphate + Pyrophosphate + L-Leucyl-tRNA (R03657)
Adenosine triphosphate + L-Lysine + tRNA(Lys) <=> Adenosine monophosphate + Pyrophosphate + L-Lysyl-tRNA (R03658)
Adenosine triphosphate + L-Methionine + tRNA(Met) <=> Adenosine monophosphate + Pyrophosphate + L-Methionyl-tRNA (R03659)
Adenosine triphosphate + L-Phenylalanine + tRNA(Phe) <=> Adenosine monophosphate + Pyrophosphate + L-Phenylalanyl-tRNA(Phe) (R03660)
Adenosine triphosphate + L-Proline + tRNA(Pro) <=> Adenosine monophosphate + Pyrophosphate + L-Prolyl-tRNA(Pro) (R03661)
Adenosine triphosphate + L-Serine + tRNA(Ser) <=> Adenosine monophosphate + Pyrophosphate + L-Seryl-tRNA(Ser) (R03662)
Adenosine triphosphate + L-Threonine + tRNA(Thr) <=> Adenosine monophosphate + Pyrophosphate + L-Threonyl-tRNA(Thr) (R03663)
Adenosine triphosphate + L-Tryptophan + tRNA(Trp) <=> Adenosine monophosphate + Pyrophosphate + L-Tryptophanyl-tRNA(Trp) (R03664)
Adenosine triphosphate + L-Valine + tRNA(Val) <=> Adenosine monophosphate + Pyrophosphate + L-Valyl-tRNA(Val) (R03665)
L-Rhamnonate <=> 2-Dehydro-3-deoxy-L-rhamnonate + Water (R03774; PMID 22102590)
Dihydrolipoylprotein + NAD <=> Lipoylprotein + NADH + Hydrogen ion (R03815)
Cis-4-Carboxymethylenebut-2-en-4-olide + Water <=> 2-Maleylacetate (R03893)
(R)-2-Methylmalate <=> Citraconic acid + Water (R03896)
Citraconic acid + Water <=> D-Erythro-3-Methylmalate (R03898)
R-S-Glutathione + Water <=> R-S-Cysteinylglycine + L-Glutamate (R03916)
Adenosine triphosphate + beta-D-Fructose <=> ADP + beta-D-Fructose 6-phosphate (R03920)
2',3'-Cyclic CMP + Water <=> 3'-CMP (R03929)
L-Methionyl-tRNA + N10-Formyl-THF <=> Tetrahydrofolic acid + N-Formylmethionyl-tRNA (R03940)
Precorrin 2 + NAD <=> Sirohydrochlorin + NADH + Hydrogen ion (R03947)
2-Isopropylmalic acid <=> Isopropylmaleate + Water (R03968)
3-Cyano-L-alanine + L-Glutamate <=> gamma-Glutamyl-beta-cyanoalanine + Water (R03970)
beta-Aminopropionitrile + L-Glutamate <=> gamma-Glutamyl-beta-aminopropiononitrile + Water (R03971)